RPS9 (ribosomal protein S9)
Signalling relations curated in SPIKE. Organism: Homo sapiens.

Member of: 40S ribosomal complex (complex); Ribosomal proteins (family)
Interacts with: NDRG1 (Y2H) [PMID 17145710]; TSC22D1 (Y2H) [PMID 17145710]; RAPGEF4 (IP) [PMID 16713569]; TRAF6 (Y2H) [PMID 17145710]; IKBKE (Y2H) [PMID 17145710]; MAP3K1 (Y2H) [PMID 14743216, 17145710]; ACTB (Y2H) [PMID 17145710]; DSTYK (Y2H) [PMID 17145710, 17353931]; PSPH (Y2H) [PMID 17145710]; LYAR (IP) [PMID 17353931]; DDX56 (IP) [PMID 17353931]; VHL (Y2H) [PMID 17145710, 17353931]; FTSJ1 (Y2H) [PMID 17145710]; GRB2 (Y2H) [PMID 17145710]; MAP3K14 (Y2H) [PMID 14743216, 17145710]; MAGEB2 (Y2H) [PMID 17145710, 17353931]; EIF1B (Y2H) [PMID 17145710, 17353931]; PRKAB1 (Y2H) [PMID 17145710]; HLA-B (Y2H) [PMID 17145710]